Decamethonium Drug Metabolism Action Pathway (PW145331)

Organism: Homo sapiens
Category: Drug Action

Compounds and other labels in the diagram
Decamethonium